Pathway: hydrogen sulfide biosynthesis
Organism: Shewanella halifaxensis (strain HAW-EB4)

Class: Sulfur metabolism

Sub-pathway: sulfite from sulfate
Step 1 of 3: Sulfate adenylyltransferase subunit 2, gene cysD (Shal_3533), UniProt B0TTD5, EC 2.7.7.4
  sulfate + ATP + H(+) = adenosine 5'-phosphosulfate + diphosphate [RHEA:18133]
  Function: With CysN forms the ATP sulfurylase (ATPS) that catalyzes the adenylation of sulfate producing adenosine 5'-phosphosulfate (APS) and diphosphate, the first enzymatic step in sulfur assimilation pathway. APS synthesis involves the formation of a high-energy phosphoric-sulfuric acid anhydride bond driven by GTP hydrolysis by CysN coupled to ATP hydrolysis by CysD.
  Evidence for the pathway: by sequence model
Step 2 of 3: Adenylyl-sulfate kinase, gene cysC (Shal_3530), UniProt B0TTD2, EC 2.7.1.25
  adenosine 5'-phosphosulfate + ATP = 3'-phosphoadenylyl sulfate + ADP + H(+) [RHEA:24152]
  Function: Catalyzes the synthesis of activated sulfate.
  Evidence for the pathway: by sequence model

Sub-pathway: hydrogen sulfide from sulfite (NADPH route)
Step 1 of 1: Sulfite reductase [NADPH] hemoprotein beta-component, gene cysI (Shal_3542), UniProt B0TTE4, EC 1.8.1.2
  hydrogen sulfide + 3 NADP(+) + 3 H2O = sulfite + 3 NADPH + 4 H(+) [RHEA:13801]
  Cofactors: siroheme, [4Fe-4S] cluster
  Evidence for the pathway: by sequence model
